# hsa-miR-30c-2-3p

Organism: Homo sapiens
Source: DIANA-TarBase

Experimentally supported targets (138):
- ACOX1 (acyl-CoA oxidase 1)
- ACSL4 (acyl-CoA synthetase long chain family member 4)
- ADNP2 (ADNP homeobox 2)
- ANKHD1-EIF4EBP3 (ANKHD1-EIF4EBP3 readthrough)
- AP2A1 (adaptor related protein complex 2 subunit alpha 1)
- AP2A2 (adaptor related protein complex 2 subunit alpha 2)
- ARPC4 (actin related protein 2/3 complex subunit 4)
- ATF7IP (activating transcription factor 7 interacting protein)
- ATG9B (autophagy related 9B)
- ATXN2L (ataxin 2 like)
- AXL (AXL receptor tyrosine kinase)
- BAZ1B (bromodomain adjacent to zinc finger domain 1B)
- BCAR3 (BCAR3 adaptor protein, NSP family member)
- BDP1 (BDP1 general transcription factor IIIB subunit)
- BTBD9 (BTB domain containing 9)
- BTG1 (BTG anti-proliferation factor 1)
- BTG2 (BTG anti-proliferation factor 2)
- CALR (calreticulin)
- CASR (calcium sensing receptor)
- CBX5 (chromobox 5)
- CCNI (cyclin I)
- CD274 (CD274 molecule)
- CHD3 (chromodomain helicase DNA binding protein 3)
- CHP1 (calcineurin like EF-hand protein 1)
- CKAP5 (cytoskeleton associated protein 5)
- CLEC2D (C-type lectin domain family 2 member D)
- CMTM7 (CKLF like MARVEL transmembrane domain containing 7)
- COPS6 (COP9 signalosome subunit 6)
- CORO1C (coronin 1C)
- DAPK1 (death associated protein kinase 1)
- DCBLD2 (discoidin, CUB and LCCL domain containing 2)
- DIP2B (DIP2 acetate--CoA ligase B (putative))
- DOP1A (DOP1 leucine zipper like protein A)
- EIF3A (eukaryotic translation initiation factor 3 subunit A)
- EIF3D (eukaryotic translation initiation factor 3 subunit D)
- EIF4B (eukaryotic translation initiation factor 4B)
- ENTREP3 (endosomal transmembrane epsin interactor 3)
- ERCC5 (ERCC excision repair 5, endonuclease)
- EVC (EvC ciliary complex subunit 1)
- EXT1 (exostosin glycosyltransferase 1)
- FAM167A (family with sequence similarity 167 member A)
- FBXW5 (F-box and WD repeat domain containing 5)
- FGF2 (fibroblast growth factor 2)
- FKBP8 (FKBP prolyl isomerase 8)
- FOSB (FosB proto-oncogene, AP-1 transcription factor subunit)
- FOXJ2 (forkhead box J2)
- GPX3 (glutathione peroxidase 3)
- GTF3C4 (general transcription factor IIIC subunit 4)
- HNRNPUL1 (heterogeneous nuclear ribonucleoprotein U like 1)
- HUWE1 (HECT, UBA and WWE domain containing E3 ubiquitin protein ligase 1)
- HYCC1 (hyccin PI4KA lipid kinase complex subunit 1)
- ILKAP (ILK associated serine/threonine phosphatase)
- JMJD1C (jumonji domain containing 1C)
- KAT7 (lysine acetyltransferase 7)
- KLHDC10 (kelch domain containing 10)
- KLHL42 (kelch like family member 42)
- LYRM2 (LYR motif containing 2)
- MARK2 (microtubule affinity regulating kinase 2)
- MASP1 (MBL associated serine protease 1)
- MAVS (mitochondrial antiviral signaling protein)
- MBNL2 (muscleblind like splicing regulator 2)
- MCM2 (minichromosome maintenance complex component 2)
- MCM3AP (minichromosome maintenance complex component 3 associated protein)
- MCM4 (minichromosome maintenance complex component 4)
- MDC1 (mediator of DNA damage checkpoint 1)
- MDN1 (midasin AAA ATPase 1)
- MIDEAS (mitotic deacetylase associated SANT domain protein)
- MLXIPL (MLX interacting protein like)
- MYO6 (myosin VI)
- NDUFA2 (NADH:ubiquinone oxidoreductase subunit A2)
- NID1 (nidogen 1)
- NIPAL2 (NIPA like domain containing 2)
- OPA3 (outer mitochondrial membrane lipid metabolism regulator OPA3)
- PAFAH1B2 (platelet activating factor acetylhydrolase 1b catalytic subunit 2)
- PARD6B (par-6 family cell polarity regulator beta)
- PEG10 (paternally expressed 10)
- PHC3 (polyhomeotic homolog 3)
- PHF12 (PHD finger protein 12)
- PID1 (phosphotyrosine interaction domain containing 1)
- PITPNB (phosphatidylinositol transfer protein beta)
- PITPNC1 (phosphatidylinositol transfer protein cytoplasmic 1)
- PNKD (PNKD metallo-beta-lactamase domain containing)
- PPFIBP1 (PPFIB scaffold protein 1)
- PPP1R12A (protein phosphatase 1 regulatory subunit 12A)
- PRDX3 (peroxiredoxin 3)
- PRNP (prion protein (Kanno blood group))
- PSME4 (proteasome activator subunit 4)
- PTP4A1 (protein tyrosine phosphatase 4A1)
- QSER1 (glutamine and serine rich 1)
- RACK1 (receptor for activated C kinase 1)
- RANBP2 (RAN binding protein 2)
- RAPH1 (Ras association (RalGDS/AF-6) and pleckstrin homology domains 1)
- RNASEK (ribonuclease K)
- RNF24 (ring finger protein 24)
- RPS6KA3 (ribosomal protein S6 kinase A3)
- SERPINH1 (serpin family H member 1)
- SESN2 (sestrin 2)
- SFT2D2 (SFT2 domain containing 2)
- SLC25A29 (solute carrier family 25 member 29)
- SLC3A2 (solute carrier family 3 member 2)
- SLC7A2 (solute carrier family 7 member 2)
- SMG1 (SMG1 nonsense mediated mRNA decay associated PI3K related kinase)
- SNAI1 (snail family transcriptional repressor 1)
- SNRNP200 (small nuclear ribonucleoprotein U5 subunit 200)
- SON (SON DNA and RNA binding protein)
- SRF (serum response factor)
- SRRM1 (serine and arginine repetitive matrix 1)
- SS18L1 (SS18L1 subunit of BAF chromatin remodeling complex)
- ST8SIA3 (ST8 alpha-N-acetyl-neuraminide alpha-2,8-sialyltransferase 3)
- STRADB (STE20 related adaptor beta)
- STX3 (syntaxin 3)
- SYNJ2 (synaptojanin 2)
- TAF8 (TATA-box binding protein associated factor 8)
- TAOK1 (TAO kinase 1)
- TBC1D20 (TBC1 domain family member 20)
- TBC1D9B (TBC1 domain family member 9B)
- TBL1X (transducin beta like 1 X-linked)
- TIMP2 (TIMP metallopeptidase inhibitor 2)
- TMED7 (transmembrane p24 trafficking protein 7)
- TMEM117 (transmembrane protein 117)
- TMEM132B (transmembrane protein 132B)
- TOB1 (transducer of ERBB2, 1)
- TRIM4 (tripartite motif containing 4)
- TRMT10C (tRNA methyltransferase 10C, mitochondrial RNase P subunit)
- TSPAN14 (tetraspanin 14)
- TSSK2 (testis specific serine kinase 2)
- TTC3 (tetratricopeptide repeat domain 3)
- TUBA1B (tubulin alpha 1b)
- TXNIP (thioredoxin interacting protein)
- URGCP (upregulator of cell proliferation)
- VMP1 (vacuole membrane protein 1)
- YIPF4 (Yip1 domain family member 4)
- ZCCHC14 (zinc finger CCHC-type containing 14)
- ZMYM4 (zinc finger MYM-type containing 4)
- ZNF10 (zinc finger protein 10)
- ZNF281 (zinc finger protein 281)
- ZNF484 (zinc finger protein 484)
- ZNF652 (zinc finger protein 652)
